An enzyme

Reaction:
(S)-N-methylcoclaurine + [reduced NADPH---hemoprotein reductase] + O2 = (S)-3'-hydroxy-N-methylcoclaurine + [oxidized NADPH---hemoprotein reductase] + H2O

Reactions in KEGG:
(S)-N-Methylcoclaurine + [Reduced NADPH---hemoprotein reductase] + Oxygen <=> 3'-Hydroxy-N-methyl-(S)-coclaurine + [Oxidized NADPH---hemoprotein reductase] + H2O (R05732)

Substrates:
(S)-N-methylcoclaurine; [reduced NADPH---hemoprotein reductase]; O2

Products:
(S)-3'-hydroxy-N-methylcoclaurine; [oxidized NADPH---hemoprotein reductase]; H2O

Pathways:
Isoquinoline alkaloid biosynthesis (map00950)
Metabolic pathways (map01100)
Biosynthesis of secondary metabolites (map01110)

Name of this enzyme: N-methylcoclaurine 3'-monooxygenase
EC 1.14.14.102
Class: Oxidoreductases > Acting on paired donors, with incorporation or reduction of molecular oxygen > With reduced flavin or flavoprotein as one donor, and incorporation of one atom of oxygen into the other donor
Systematic name: (S)-N-methylcoclaurine,[reduced NADPH---hemoprotein reductase]:oxygen oxidoreductase (3'-hydroxylating)
Also called: N-methylcoclaurine 3'-hydroxylase; CYP80B1 (gene name)

Comment:
A cytochrome P-450 (heme-thiolate) protein involved in benzylisoquinoline alkaloid synthesis in higher plants.

Orthologs:
N-methylcoclaurine 3'-monooxygenase (CYP80B1, K13385)

History:
EC 1.14.14.102 created 2001 as 1.14.13.71, transferred 2018 to EC 1.14.14.102

References:
Pauli HH and Kutchan TM. Molecular cloning and functional heterologous expression of two alleles encoding (S)-N-methylcoclaurine 3'-hydroxylase (CYP80B1), a new methyl jasmonate-inducible cytochrome P-450-dependent mono-oxygenase of benzylisoquinoline alkaloid biosynthesis. Plant J 13:793-801 (1998) PMID:9681018
